Complex: SCF(TIR1) ubiquitin ligase complex, variant CUL1-RBX1A-ASK17
Organism: Arabidopsis thaliana
Complex Portal accession: CPX-1530
Also called: CRL1 complex; Cullin-RING Ligase 1 complex; Cullin-RING ubiquitin Ligase 1 complex; Cullin-Really Interesting New Gene E3 Ligase 1; Cullin-RING E3 ubiquitin ligase 1; SCF-TIR1 ubiquitin-ligase complex
Assembly: Heterotetramer

SCF-TIR1 is a member of the SCF (Skp1-Cullin-F-box) E3 ubiquitin ligase family, which catalyse the last step of ubiquitination cascade, promoting transfer of ubiquitin from an E2 enzyme to form a covalent bond with a substrate lysine. It perceives auxin signal and degrades Aux/IAA transcription repressors.

Properties: CUL1 is elongated and functions as a scaffold in the complex. ASK17 binds to the N-terminal region of CUL1 and acts as an adapter recruiting the F-box protein TIR1 which binds to indole-3-acetic acid (IAA) and the substrate, Aux/IAA transcription repressors. RBX1A binds to the C-terminal cullin-homology domain of CUL1 and recruits E2 enzyme. The leucine-rich repeat domain of TIR1 contains an inositol hexakisphosphate co-factor and recognizes auxin and the Aux/IAA polypeptide substrate through a single surface pocket. Anchored to the base of the TIR1 pocket, auxin binds to a partially promiscuous site. Docked on top of auxin, the Aux/IAA substrate peptide occupies the rest of the TIR1 pocket and completely encloses the hormone-binding site. By filling in a hydrophobic cavity at the protein interface, auxin enhances the TIR1-substrate interactions by acting as a molecular glue.

Gene Ontology: response to auxin (GO:0009733); SCF ubiquitin ligase complex (GO:0019005); auxin-activated signaling pathway (GO:0009734)

Components:
1. myo-inositol hexakisphosphate (CHEBI:17401), 1 copy
2. zinc(2+) (CHEBI:29105), 3 copies
3. TIR1 (Protein TRANSPORT INHIBITOR RESPONSE 1, UniProt Q570C0), 1 copy
4. RBX1A (RING-box protein 1a, UniProt Q940X7), 1 copy
5. CUL1 (Cullin-1, UniProt Q94AH6), 1 copy
6. ASK17 (SKP1-like protein 17, UniProt Q9SL65), 1 copy

Ligands: indole-3-acetic acid (IAA) (CHEBI:16411)
EC: 2.3.2.27
Evidence: biological system reconstruction evidence based on inference from background scientific knowledge used in manual assertion (ECO:0005547)
References: PMID 17410169, PMID 21554755